EFNB2-KDR-SDCBP complex
Homo sapiens, CORUM

In response to VEGF binding, VEGFR2 is rapidly internalized mainly in a clathrin- and dynamin-dependent fashion. Syntenin forms a complex with VEGFR2 and ephrin-B2 in HUVECs. Knockdown of syntenin significantly impaired the association of VEGFR2 with ephrin-B2 and blocks VEGF-induced VEGFR2 endocytosis. This demonstrates that syntenin functions as a positive regulator of VEGF-induced signaling by enhancing VEGFR2 endocytosis and subsequent activation of VEGFR2. Syntenin may act as a scaffold protein that facilitates the interaction of VEGFR2 and ephrin-B2, leading to increased VEGFR2 internalization.

Synonyms: Syntenin1-Ephrin-B2-VEGFR2 complex
Functions: receptor-mediated endocytosis; regulation of vascular endothelial growth factor receptor signaling pathway; cellular response to vascular endothelial growth factor stimulus; vascular endothelial growth factor binding; regulation of angiogenesis
Cell line: HUVECs, VEGF-treated
Purification: anti bait coimmunoprecipitation
Reference: PMID 28418925

Subunits (3):
- EFNB2 (ephrin B2): Ephrin-B2
- KDR (kinase insert domain receptor): Vascular endothelial growth factor receptor 2
- SDCBP (syndecan binding protein): Syntenin-1
